Geraniol degradation

ModelSEED model template for human. Each reaction is followed by the functional roles that bring it into a model.

3-Hydroxy-3-(4-methylpent-3-en-1-yl)glutaryl-CoA <=> H2O + Isohexenyl-glutaconyl-CoA (rxn02496; conditional)
ATP + CoA + Citronellate <=> PPi + AMP + Citronellyl-CoA (rxn07877; conditional)
3-Hydroxy-3-(4-methylpent-3-en-1-yl)glutaryl-CoA <=> Acetate + 7-Methyl-3-oxo-6-octenoyl-CoA (rxn07879; conditional)
CoA + 7-Methyl-3-oxo-6-octenoyl-CoA <=> Acetyl-CoA + 5-Methylhex-4-enoyl-CoA (rxn07880; conditional)
CoA + 5-Methyl-3-oxo-4-hexenoyl-CoA <=> Acetyl-CoA + Dimethylacryloyl-CoA (rxn07884; conditional)
FAD + 5-Methylhex-4-enoyl-CoA <=> FADH2 + (2E)-5-Methylhexa-2,4-dienoyl-CoA (rxn07881; conditional)
H2O + (2E)-5-Methylhexa-2,4-dienoyl-CoA <=> 3-Hydroxy-5-methylhex-4-enoyl-CoA (rxn07882; conditional)
NAD + 3-Hydroxy-5-methylhex-4-enoyl-CoA <=> NADH + H+ + 5-Methyl-3-oxo-4-hexenoyl-CoA (rxn07883; conditional)
  requires: 3-hydroxyacyl-CoA dehydrogenase (EC 1.1.1.35)
CoA + H+ + Geranic acid <=> H2O + trans-Geranyl-CoA (rxn07886; conditional)
trans-Geranyl-CoA <=> Geranoyl-CoA (rxn07887; conditional)